A drug

[Properties]
  Formula: C17H19NO3
  Exact mass: 285.1365
  Mol weight: 285.34

[Efficacy]
  Analgesic (narcotic), Opioid receptor agonist

[Targets]
  OPRM1

[Pathways of the targets]
  Neuroactive ligand-receptor interaction (hsa04080)

[Metabolism]
  Enzyme: UGT

[Class]
  Neuropsychiatric agent
  DG01564  Opioid receptor agonist
  DG01563  mu-Opioid receptor agonist
  Analgesic
  DG01984  Opioid analgesics
  Metabolizing enzyme substrate
  DG02924  UGT substrate

This drug is Hydromorphone (INN).
KEGG drug D08047

[Classification]
  Anatomical Therapeutic Chemical (ATC) classification > N NERVOUS SYSTEM > N02 ANALGESICS > N02A OPIOIDS > N02AA Natural opium alkaloids > N02AA03 Hydromorphone
  Drug groups > Neuropsychiatric agent > DG01564  Opioid receptor agonist > DG01563  mu-Opioid receptor agonist > DG00811  Hydromorphone
  Drug groups > Analgesic > DG01984  Opioid analgesics > DG00811  Hydromorphone
  Drug groups > Metabolizing enzyme substrate > DG02924  UGT substrate > DG00811  Hydromorphone
  Target-based classification of drugs > G Protein-coupled receptors > Rhodopsin family > Opioid > OPRM1
  Drug metabolizing enzymes and transporters [br08309.html] > Drug metabolizing enzymes
  Narcotics and psychotropics in Japan [br08308.html] > Narcotics by Control Act Article 2 Table 1 (76 substances)

[Comment]
  Opium alkaloid
  Same as: C07042
  ATC code: N02AA03
  Chemical structure group: DG00811
  Product (DG00811): D00839<JP/US>

[Cross-references]
  CAS: 466-99-9
  PubChem: 96024740
  ChEBI: 5790
  LigandBox: D08047
  J-GLOBAL: J5.904H
